Pathway figure: The molecular targets of flavonoids in TRAIL apoptosis pathway and the hypothetic impact of EEP in TRAIL-mediated apoptosis in cancer cell
Paper: Ethanolic Extract of Propolis Augments TRAIL-Induced Apoptotic Death in Prostate Cancer Cells. Ewelina Szliszka, et al. Evid Based Complement Alternat Med. 2011;2011:535172. PMC3138536, F7
Possible Homo sapiens genes, matched automatically to the figure's text: FADD, BCL2, BID, APAF1

Caption: The molecular targets of flavonoids in TRAIL apoptosis pathway and the hypothetic impact of EEP in TRAIL-mediated apoptosis in cancer cell. TRAIL binds to death receptors, TRAIL-R1 and/or TRAIL-R2 and promotes the recruitment of adapter molecule FADD (Fas-associated-death domain) to activate caspase-8, which trigger activation of downstream effector caspases (caspase-3, -6 and -7). Caspase-8 mediated also cleavage of Bid (BH3-interacting domain death agonist). Trucated Bid called tBid translocates to the mitochondria where it interacts with Bax (Bcl-2-associated X protein) and Bak (Bcl-2-agonist/killer), stimulating the release oh cytochrome c. Antiapoptotic members of Bcl-2 family could inhibit cytochrome c release. Cytochrome c liberated from the mitochondria then binds to the adaptor protein APAF-1 (apoptotic protease-activating factor-1) and procaspase-9, forming the apoptosome and activating caspase-9, which in turn activates executioner caspases (caspase-3, -6 and -7) leading to cell death. Caspase-9 activity is controlled by IAPs (inhibitor of apoptosis protein) and survivin. Luteolin, apigenin, kaempferol, quercetin and baicalein increase expression of death receptor TRAIL-R2. Apigenin activate executioner caspases and block antiapoptotic Bcl-2 action. Quercetin promotes apoptosis by inhibition of survivin.
